An enzyme

Reaction
* isocitrate + NADP+ = 2-oxoglutarate + CO2 + NADPH + H+ (overall reaction)
* (1a) isocitrate + NADP+ = oxalosuccinate + NADPH + H+
* (1b) oxalosuccinate = 2-oxoglutarate + CO2

Reactions in KEGG
* Isocitrate + NADP+ <=> 2-Oxoglutarate + CO2 + NADPH + H+ (R00267)
* Isocitrate + NADP+ <=> Oxalosuccinate + NADPH + H+ (R01899)
* Oxalosuccinate <=> 2-Oxoglutarate + CO2 (R00268)

Substrates
* isocitrate; NADP+; oxalosuccinate

Products
* 2-oxoglutarate; CO2; NADPH; H+; oxalosuccinate

Pathways
* Citrate cycle (TCA cycle) (map00020)
* Glutathione metabolism (map00480)
* Carbon fixation pathways in prokaryotes (map00720)
* Metabolic pathways (map01100)
* Biosynthesis of secondary metabolites (map01110)
* Microbial metabolism in diverse environments (map01120)

Name of this enzyme: isocitrate dehydrogenase (NADP+)
EC 1.1.1.42
Class: Oxidoreductases > Acting on the CH-OH group of donors > With NAD+ or NADP+ as acceptor
Systematic name: isocitrate:NADP+ oxidoreductase (decarboxylating)
Also called: oxalosuccinate decarboxylase; oxalsuccinic decarboxylase; isocitrate (NADP) dehydrogenase; isocitrate (nicotinamide adenine dinucleotide phosphate) dehydrogenase; NADP-specific isocitrate dehydrogenase; NADP-linked isocitrate dehydrogenase; NADP-dependent isocitrate dehydrogenase; NADP isocitric dehydrogenase; isocitrate dehydrogenase (NADP-dependent); NADP-dependent isocitric dehydrogenase; triphosphopyridine nucleotide-linked isocitrate dehydrogenase-oxalosuccinate carboxylase; NADP+-linked isocitrate dehydrogenase; IDH (ambiguous); dual-cofactor-specific isocitrate dehydrogenase; NADP+-ICDH; NADP+-IDH; IDP; IDP1; IDP2; IDP3

Comment
* Requires Mn2+ or Mg2+ for activity. Unlike EC 1.1.1.41, isocitrate dehydrogenase (NAD+), oxalosuccinate can be used as a substrate. In eukaryotes, isocitrate dehydrogenase exists in two forms: an NAD+-linked enzyme found only in mitochondria and displaying allosteric properties, and a non-allosteric, NADP+-linked enzyme that is found in both mitochondria and cytoplasm [6]. The enzyme from some species can also use NAD+ but much more slowly [6,7].

Orthologs
* isocitrate dehydrogenase (IDH1, IDH2, K00031): human IDH1, IDH2; budding yeast IDP1, IDP2, IDP3; Arabidopsis ICDH, cICDH, AT5G14590; E. coli icd

History
* EC 1.1.1.42 created 1961, modified 2005

References
* AGOSIN M and WEINBACH EC. Partial purification and characterization of the isocitric dehydrogenase from Trypanosoma cruzi. Biochim Biophys Acta 21:117-26 (1956) PMID:13363868
* DIXON M and MOYLE J. Purification of the isocitric enzyme (triphosphopyridine nucleotide-linked isocitric dehydrogenase-oxalosuccinic carboxylase). Biochem J 63:548-52 (1956) PMID:13355848
* Plaut GWE. Isocitrate dehydrogenases. In: Boyer PD, Lardy H, Myrback K (eds). The Enzymes. 2nd ed. Vol. 7. New York: Academic Press; 1963. p. 105-126.
* SIEBERT G et al. The preparation of isocitric dehydrogenase from mammalian heart. J Biol Chem 226:965-75 (1957) PMID:13438885
* VICKERY HB. A suggested new nomenclature for the isomers of isocitric acid. J Biol Chem 237:1739-41 (1962) PMID:13925783
* Camacho ML et al. Isocitrate dehydrogenases from Haloferax volcanii and Sulfolobus solfataricus: enzyme purification, characterisation and N-terminal sequence. FEMS Microbiol Lett 134:85-90 (1995) PMID:8593959
* Steen IH et al. Biochemical and phylogenetic characterization of isocitrate dehydrogenase from a hyperthermophilic archaeon, Archaeoglobus fulgidus. Arch Microbiol 168:412-20 (1997) PMID:9325430
* Koh HJ et al. Cytosolic NADP+-dependent isocitrate dehydrogenase plays a key role in lipid metabolism. J Biol Chem 279:39968-74 (2004) PMID:15254034
* Ceccarelli C et al. Crystal structure of porcine mitochondrial NADP+-dependent isocitrate dehydrogenase complexed with Mn2+ and isocitrate. Insights into the enzyme mechanism. J Biol Chem 277:43454-62 (2002) PMID:12207025
